PTPRF (Homo sapiens): relations recorded in Comparative Toxicogenomics Database
Pathway Commons computed the links between genes from records about chemicals. Many just mean that two genes share a chemical or a treatment in the cited papers.

PTPRF has its expression controlled by FGF2 [PMID 37664457]; INS [PMID 28628672]; NAT10 [PMID 35877022].
PTPRF has its state changed by ABCB1 [PMID 25728017, 28903495]; ALAD [PMID 16341691, 19515364, 20510440, 28903495, 30025905, 30081045]; ALDH2 [PMID 28212632, 28903495]; AQP7 [PMID 11972053, 32406909]; AQP9 [PMID 11972053, 19341753, 32406909]; AS3MT [PMID 28537708, 32406909]; BACH1 [PMID 28903495, 36096218]; CTSL [PMID 23968587, 32406909]; GCLM [PMID 25728017, 28903495]; GSTO1 [PMID 16930657, 32406909]; GSTT1 [PMID 25728017, 28903495]; HECTD4 [PMID 28212632, 28903495]; MT2A [PMID 22005883, 28903495]; MYL2 [PMID 28212632, 28903495]; PNP [PMID 12928150, 19248796, 32406909]; SLC11A2 [PMID 25483413, 28903495]; SLC4A7 [PMID 17687451, 28903495]; SLCO1B1 [PMID 16479312, 32406909]; STIM1 [PMID 24953315, 28903495]; TRPC1 [PMID 24953315, 28903495]; VDR [PMID 19515364, 20692022, 23433214, 28903495].
PTPRF is affected by 2,2',4,4'-Tetrabromodiphenyl ether [PMID 31675489]; 3-isobutyl-1-methyl-7H-xanthine [PMID 28628672]; 4,4'-sulfonyldiphenol [PMID 31601247]; 8-Br-cAMP [PMID 22079614]; Aflatoxin B2 alpha [PMID 30157460]; CGP 52608 [PMID 28238834]; Resveratrol [PMID 19167446]; T-2 toxin [PMID 34581912]; acrolein [PMID 32699268]; acrylamide [PMID 28959563, 32763439]; aflatoxin B1 [PMID 27153756, 30157460]; all-trans-retinoic acid [PMID 15498508, 23724009, 33167477]; alpha-pinene [PMID 32699268]; amiodarone [PMID 19774075]; antimycin A [PMID 33512557]; arsenite(3-) [PMID 32406909]; azoxystrobin [PMID 33512557]; benzo[a]pyrene [PMID 27901495, 30157460]; benzo[e]pyrene [PMID 30157460]; bisphenol A [PMID 31601247, 37664457]; bisphenol F [PMID 28628672]; butyric acid [PMID 34581912]; caffeine [PMID 35688186]; calcitriol [PMID 26485663]; carbamazepine [PMID 25979313].
PTPRF is affected by chloropicrin [PMID 26352163, 28476498]; cisplatin [PMID 21791302, 27392435, 27594783]; cobalt dichloride [PMID 19320972, 19376846]; coumarin [PMID 35688186]; coumestrol [PMID 19167446]; cyclosporin A [PMID 20106945, 27989131]; deguelin [PMID 33512557]; dexamethasone [PMID 28628672]; dicrotophos [PMID 28302478]; doxorubicin [PMID 29803840]; fonofos [PMID 22847954]; formaldehyde [PMID 20655997]; fulvestrant [PMID 31601247]; gallic acid [PMID 34408198]; indometacin [PMID 28628672]; ivermectin [PMID 32959892]; lead(0) [PMID 28903495]; methapyrilene [PMID 30157460]; ozone [PMID 32699268]; panobinostat [PMID 21791302]; paracetamol [PMID 21420995, 33387578]; parathion [PMID 22847954]; permethrin [PMID 37047231]; potassium dichromate [PMID 23718831]; rotenone [PMID 28374803, 33512557].
PTPRF is affected by sodium arsenite [PMID 12377979]; sulindac sulfide [PMID 16184548]; tamibarotene [PMID 15498508]; temozolomide [PMID 31758290]; terbufos [PMID 22847954]; thifluzamide [PMID 33512557]; trichostatin A [PMID 26705709]; valproic acid [PMID 19101580, 23179753, 25979313, 26705709]; volatile organic compound [PMID 32699268].
PTPRF is in a complex with G3BP1; RORA.